# IscR regulon

Organism: Oceanicola granulosus HTCC2516
Source: RegPrecise 3
Regulator type: Transcription factor
Regulation mode: repressor (activator)
Size: 2 genes in 2 operons
Method: comparative genomics reconstruction; positions are relative to the first gene's start codon

Regulated operons:
- fbpA. Site: CCCGACCAAAATAGTCAGC at -58 (score 4.9). Genes: fbpA (OG2516_03503): Ferric iron ABC transporter, iron-binding protein.
- fbpC. Site: CCCGAGCGAAATGTTCGGG at -44 (score 3.6). Genes: fbpC (OG2516_02803): Ferric iron ABC transporter, ATP-binding protein.

Biological process: Iron-sulfur cluster biogenesis; Iron homeostasis
Effector: Iron-sulfur cluster redox state; Iron ion, (Fe2+)
Regulator family: Rrf2
Regulator locus tag: OG2516_03700
Regulog: IscR - Rhodobacterales
